A drug

Properties:
Source: Bothrops

Efficacy:
Blood coagulation factor (enzyme), Hemostatic

Class:
Blood modifier agent
DG02016  Hemostatics
DG02014  Blood coagulation accelerant

The drug described above: Hemocoagulase (JAN)
KEGG drug D03331
Also called: Reptilase S (TN)

Classification:
Therapeutic category of drugs in Japan > 3  Agents affecting metabolism > 33  Blood and body fluid agents > 332  Hemostatics > 3329  Others
Drug groups > Blood modifier agent > DG02016  Hemostatics > DG02014  Blood coagulation accelerant

Comment:
Thrombin-like action
Therapeutic category: 3329

Cross-references:
CAS: 9001-13-2
PubChem: 17397481
